4,4'-diaponeurosporenal + NAD(+) + H2O = 4,4'-diaponeurosporenoate + NADH + 2 H(+)
Rhea reaction RHEA:42384

Left side:
- 4,4'-diaponeurosporenal: CHEBI:79065; formula C30H40O, charge 0; SMILES CC(C)=CCC/C(C)=C/C=C/C(C)=C/C=C/C=C(C)/C=C/C=C(C)/C=C/C=C(\C)C=O
- NAD(+) [NAD(1−)]: CHEBI:57540; formula C21H26N7O14P2, charge -1; SMILES NC(=O)c1ccc[n+]([C@@H]2O[C@H](COP(=O)([O-])OP(=O)([O-])OC[C@H]3O[C@@H](n4cnc5c(N)ncnc54)[C@H](O)[C@@H]3O)[C@@H](O)[C@H]2O)c1
- H2O [water]: CHEBI:15377; formula H2O, charge 0; SMILES O
Right side:
- 4,4'-diaponeurosporenoate: CHEBI:79064; formula C30H39O2, charge -1; SMILES CC(C)=CCC/C(C)=C/C=C/C(C)=C/C=C/C=C(C)/C=C/C=C(C)/C=C/C=C(\C)C(=O)[O-]
- NADH [NADH(2−)]: CHEBI:57945; formula C21H27N7O14P2, charge -2; SMILES NC(=O)C1=CN([C@@H]2O[C@H](COP(=O)([O-])OP(=O)([O-])OC[C@H]3O[C@@H](n4cnc5c(N)ncnc54)[C@H](O)[C@@H]3O)[C@@H](O)[C@H]2O)C=CC1
- 2 x H(+) [hydron]: CHEBI:15378; formula H, charge 1; SMILES [H+]
Reaction SMILES (left to right): [H]C(=O)/C(C)=C/C=C/C(C)=C/C=C/C(C)=C/C=C/C=C(C)/C=C/C=C(\C)CCC=C(C)C.NC(=O)C1=CC=C[N+]([C@@H]2O[C@H](COP(=O)([O-])OP(=O)([O-])OC[C@H]3O[C@@H](N4C=NC5=C4N=CN=C5N)[C@H](O)[C@@H]3O)[C@@H](O)[C@H]2O)=C1.[H]O[H]>>CC(C)=CCC/C(C)=C/C=C/C(C)=C/C=C/C=C(C)/C=C/C=C(C)/C=C/C=C(\C)C(=O)[O-].NC(=O)C1=CN([C@@H]2O[C@H](COP(=O)([O-])OP(=O)([O-])OC[C@H]3O[C@@H](N4C=NC5=C4N=CN=C5N)[C@H](O)[C@@H]3O)[C@@H](O)[C@H]2O)C=CC1.[H+].[H+]
Status: approved, chemically balanced.
Gene Ontology function: GO:0004029 aldehyde dehydrogenase (NAD+) activity
Cross-references: MetaCyc RXN-9307
Specific form of: an aldehyde + NAD(+) + H2O = a carboxylate + NADH + 2 H(+) (RHEA:16185)

Enzymes curated in Swiss-Prot (1 proteins, 1 organisms):
- Staphylococcus aureus (strain NCTC 8325 / PS 47): aldH1, 4,4'-diaponeurosporen-aldehyde dehydrogenase (Q2FWX9; experimental; PMID:22535955)

Literature: PMID:22535955
